methylmalonate-semialdehyde dehydrogenase (CoA acylating)
Rhea reaction RHEA:76615

Enzyme classification: EC 1.2.1.27, methylmalonate-semialdehyde dehydrogenase (CoA acylating)
Equation: 3-oxopropanoate + NAD(+) + CoA + H2O = hydrogencarbonate + acetyl-CoA + NADH + H(+)
Participants:
- 3-oxopropanoate: CHEBI:33190; formula C3H3O3, charge -1; SMILES O=CCC(=O)[O-]
- NAD(+) [NAD(1−)]: CHEBI:57540; formula C21H26N7O14P2, charge -1; SMILES NC(=O)c1ccc[n+]([C@@H]2O[C@H](COP(=O)([O-])OP(=O)([O-])OC[C@H]3O[C@@H](n4cnc5c(N)ncnc54)[C@H](O)[C@@H]3O)[C@@H](O)[C@H]2O)c1
- CoA [coenzyme A(4−)]: CHEBI:57287; formula C21H32N7O16P3S, charge -4; SMILES CC(C)(COP(=O)([O-])OP(=O)([O-])OC[C@H]1O[C@@H](n2cnc3c(N)ncnc32)[C@H](O)[C@@H]1OP(=O)([O-])[O-])[C@@H](O)C(=O)NCCC(=O)NCCS
- H2O [water]: CHEBI:15377; formula H2O, charge 0; SMILES O
- hydrogencarbonate: CHEBI:17544; formula CHO3, charge -1; SMILES O=C([O-])O
- acetyl-CoA [acetyl-CoA(4−)]: CHEBI:57288; formula C23H34N7O17P3S, charge -4; SMILES CC(=O)SCCNC(=O)CCNC(=O)[C@H](O)C(C)(C)COP(=O)([O-])OP(=O)([O-])OC[C@H]1O[C@@H](n2cnc3c(N)ncnc32)[C@H](O)[C@@H]1OP(=O)([O-])[O-]
- NADH [NADH(2−)]: CHEBI:57945; formula C21H27N7O14P2, charge -2; SMILES NC(=O)C1=CN([C@@H]2O[C@H](COP(=O)([O-])OP(=O)([O-])OC[C@H]3O[C@@H](n4cnc5c(N)ncnc54)[C@H](O)[C@@H]3O)[C@@H](O)[C@H]2O)C=CC1
- H(+) [hydron]: CHEBI:15378; formula H, charge 1; SMILES [H+]
Reaction SMILES (left to right): [H]C(=O)CC(=O)[O-].NC(=O)C1=CC=C[N+]([C@@H]2O[C@H](COP(=O)([O-])OP(=O)([O-])OC[C@H]3O[C@@H](N4C=NC5=C4N=CN=C5N)[C@H](O)[C@@H]3O)[C@@H](O)[C@H]2O)=C1.CC(C)(COP(=O)([O-])OP(=O)([O-])OC[C@H]1O[C@@H](N2C=NC3=C2N=CN=C3N)[C@H](O)[C@@H]1OP(=O)([O-])[O-])[C@@H](O)C(=O)NCCC(=O)NCCS.[H]O[H]>>O=C([O-])O.CC(=O)SCCNC(=O)CCNC(=O)[C@H](O)C(C)(C)COP(=O)([O-])OP(=O)([O-])OC[C@H]1O[C@@H](N2C=NC3=C2N=CN=C3N)[C@H](O)[C@@H]1OP(=O)([O-])[O-].NC(=O)C1=CN([C@@H]2O[C@H](COP(=O)([O-])OP(=O)([O-])OC[C@H]3O[C@@H](N4C=NC5=C4N=CN=C5N)[C@H](O)[C@@H]3O)[C@@H](O)[C@H]2O)C=CC1.[H+]
Status: approved, chemically balanced.
Gene Ontology function: GO:0004491 methylmalonate-semialdehyde dehydrogenase (acylating, NAD+) activity

Enzymes curated in Swiss-Prot (51 proteins, 39 organisms):
- Bacillus subtilis (strain 168): iolA, Malonate-semialdehyde dehydrogenase (P42412; physiological direction left-to-right; experimental; PMID:16332250, PMID:18310071)
- Bos taurus (Bovine): ALDH6A1, Methylmalonate-semialdehyde/malonate-semialdehyde dehydrogenase [acylating], mitochondrial (Q07536; physiological direction left-to-right; experimental; PMID:8514806)
- Rattus norvegicus (Rat): Aldh6a1, Methylmalonate-semialdehyde/malonate-semialdehyde dehydrogenase [acylating], mitochondrial (Q02253; physiological direction left-to-right; experimental; PMID:1527093, PMID:2768248)
- Aedes aegypti (Yellowfever mosquito) (Culex aegypti): AAEL001134, Probable methylmalonate-semialdehyde/malonate-semialdehyde dehydrogenase [acylating], mitochondrial (Q17M80; physiological direction left-to-right; by similarity)
- Anopheles gambiae (African malaria mosquito): AGAP002499, Probable methylmalonate-semialdehyde/malonate-semialdehyde dehydrogenase [acylating], mitochondrial (Q7QC84; physiological direction left-to-right; by similarity)
- Bacillus anthracis: iolA2, Malonate-semialdehyde dehydrogenase 2 (Q81QB6; physiological direction left-to-right; by sequence model); iolA1, Malonate-semialdehyde dehydrogenase 1 (Q81QR5; physiological direction left-to-right; by sequence model)
- Bacillus cereus (strain AH187): iolA, Malonate-semialdehyde dehydrogenase (B7HR31; physiological direction left-to-right; by sequence model)
- Bacillus cereus (strain ATCC 10987 / NRS 248): iolA, Malonate-semialdehyde dehydrogenase (Q738L2; physiological direction left-to-right; by sequence model)
- Bacillus cereus (strain ATCC 14579 / DSM 31 / CCUG 7414 / JCM 2152 / NBRC 15305 / NCIMB 9373 / NCTC 2599 / NRRL B-3711): iolA, Malonate-semialdehyde dehydrogenase (Q81DR5; physiological direction left-to-right; by sequence model)
- Bacillus cereus (strain B4264): iolA, Malonate-semialdehyde dehydrogenase (B7H597; physiological direction left-to-right; by sequence model)
- Bacillus cereus (strain G9842): iolA, Malonate-semialdehyde dehydrogenase (B7IW48; physiological direction left-to-right; by sequence model)
- Bacillus cereus (strain Q1): iolA, Malonate-semialdehyde dehydrogenase (B9IZZ7; physiological direction left-to-right; by sequence model)
- Bacillus cereus (strain ZK / E33L): iolA3, Malonate-semialdehyde dehydrogenase 3 (Q4V1F6; physiological direction left-to-right; by sequence model); iolA2, Malonate-semialdehyde dehydrogenase 2 (Q63B74; physiological direction left-to-right; by sequence model); iolA1, Malonate-semialdehyde dehydrogenase 1 (Q63BL0; physiological direction left-to-right; by sequence model)
- Bacillus cytotoxicus (strain DSM 22905 / CIP 110041 / 391-98 / NVH 391-98): iolA, Malonate-semialdehyde dehydrogenase (A7GPH3; physiological direction left-to-right; by sequence model)
- Bacillus licheniformis (strain ATCC 14580 / DSM 13 / JCM 2505 / CCUG 7422 / NBRC 12200 / NCIMB 9375 / NCTC 10341 / NRRL NRS-1264 / Gibson 46): iolA2, Malonate-semialdehyde dehydrogenase 2 (Q65D00; physiological direction left-to-right; by sequence model); iolA1, Malonate-semialdehyde dehydrogenase 1 (Q65IX1; physiological direction left-to-right; by sequence model)
- Bacillus mycoides (strain KBAB4) (Bacillus weihenstephanensis): iolA1, Malonate-semialdehyde dehydrogenase 1 (A9VF06; physiological direction left-to-right; by sequence model); iolA2, Malonate-semialdehyde dehydrogenase 2 (A9VMS6; physiological direction left-to-right; by sequence model)
- Bacillus pumilus (strain SAFR-032): iolA, Malonate-semialdehyde dehydrogenase (A8FDV4; physiological direction left-to-right; by sequence model)
- Bacillus subtilis subsp. natto: iolA, Malonate-semialdehyde dehydrogenase (A7BJC4; physiological direction left-to-right; by sequence model)
- Bacillus thuringiensis (strain Al Hakam): iolA1, Malonate-semialdehyde dehydrogenase 1 (A0RDW1; physiological direction left-to-right; by sequence model); iolA2, Malonate-semialdehyde dehydrogenase 2 (A0REB5; physiological direction left-to-right; by sequence model)
- Bacillus thuringiensis subsp. konkukian (strain 97-27): iolA2, Malonate-semialdehyde dehydrogenase 2 (Q6HIK3; physiological direction left-to-right; by sequence model); iolA1, Malonate-semialdehyde dehydrogenase 1 (Q6HJ19; physiological direction left-to-right; by sequence model)
- Bacillus velezensis (strain DSM 23117 / BGSC 10A6 / LMG 26770 / FZB42) (Bacillus amyloliquefaciens subsp. plantarum): iolA, Malonate-semialdehyde dehydrogenase (A7ZAI1; physiological direction left-to-right; by sequence model)
- Caenorhabditis elegans: alh-8, Probable methylmalonate-semialdehyde/malonate-semialdehyde dehydrogenase [acylating], mitochondrial (P52713; physiological direction left-to-right; by similarity)
- Dictyostelium discoideum (Social amoeba): mmsdh, Probable methylmalonate-semialdehyde/malonate-semialdehyde dehydrogenase [acylating], mitochondrial (Q54I10; physiological direction left-to-right; by similarity)
- Drosophila melanogaster (Fruit fly): CG17896, Probable methylmalonate-semialdehyde/malonate-semialdehyde dehydrogenase [acylating], mitochondrial (Q7KW39; physiological direction left-to-right; by similarity)
- Drosophila pseudoobscura pseudoobscura (Fruit fly): GA14712, Probable methylmalonate-semialdehyde/malonate-semialdehyde dehydrogenase [acylating], mitochondrial (Q29HB2; physiological direction left-to-right; by similarity)
- Geobacillus kaustophilus (strain HTA426): iolA3, Malonate-semialdehyde dehydrogenase 3 (Q5KYK0; physiological direction left-to-right; by sequence model); iolA2, Malonate-semialdehyde dehydrogenase 2 (Q5KYR4; physiological direction left-to-right; by sequence model); iolA1, Malonate-semialdehyde dehydrogenase 1 (Q5L025; physiological direction left-to-right; by sequence model)
- Geobacillus thermodenitrificans (strain NG80-2): iolA1, Malonate-semialdehyde dehydrogenase 1 (A4IPB2; physiological direction left-to-right; by sequence model); iolA2, Malonate-semialdehyde dehydrogenase 2 (A4IPF5; physiological direction left-to-right; by sequence model)
- Halalkalibacterium halodurans (strain ATCC BAA-125 / DSM 18197 / FERM 7344 / JCM 9153 / C-125) (Bacillus halodurans): iolA, Malonate-semialdehyde dehydrogenase (Q9KAH5; physiological direction left-to-right; by sequence model)
- Homo sapiens (Human): ALDH6A1, Methylmalonate-semialdehyde/malonate-semialdehyde dehydrogenase [acylating], mitochondrial (Q02252; physiological direction left-to-right; by similarity)
- Lacticaseibacillus casei (Lactobacillus casei): iolA, Malonate-semialdehyde dehydrogenase (A5YBJ3; physiological direction left-to-right; by sequence model)
- Listeria innocua serovar 6a (strain ATCC BAA-680 / CLIP 11262): iolA, Malonate-semialdehyde dehydrogenase (Q92EQ7; physiological direction left-to-right; by sequence model)
- Listeria monocytogenes serotype 4a (strain HCC23): iolA, Malonate-semialdehyde dehydrogenase (B8DCT8; physiological direction left-to-right; by sequence model)
- Listeria monocytogenes serotype 4b (strain CLIP80459): iolA, Malonate-semialdehyde dehydrogenase (C1KZ99; physiological direction left-to-right; by sequence model)
- Listeria monocytogenes serotype 4b (strain F2365): iolA, Malonate-semialdehyde dehydrogenase (Q723T1; physiological direction left-to-right; by sequence model)
- Listeria monocytogenes serovar 1/2a (strain ATCC BAA-679 / EGD-e): iolA, Malonate-semialdehyde dehydrogenase (Q8Y9Y4; physiological direction left-to-right; by sequence model)
- Mus musculus (Mouse): Aldh6a1, Methylmalonate-semialdehyde/malonate-semialdehyde dehydrogenase [acylating], mitochondrial (Q9EQ20; physiological direction left-to-right; by similarity)
- Oceanobacillus iheyensis (strain DSM 14371 / CIP 107618 / JCM 11309 / KCTC 3954 / HTE831): iolA2, Malonate-semialdehyde dehydrogenase 2 (Q8EMV4; physiological direction left-to-right; by sequence model); iolA1, Malonate-semialdehyde dehydrogenase 1 (Q8ES27; physiological direction left-to-right; by sequence model)
- Pseudomonas aeruginosa (strain ATCC 15692 / DSM 22644 / CIP 104116 / JCM 14847 / LMG 12228 / 1C / PRS 101 / PAO1): bauC, Malonate-semialdehyde dehydrogenase (Q9I702; physiological direction left-to-right; curator inference; PMID:21622750)
- Shouchella clausii (strain KSM-K16) (Alkalihalobacillus clausii): iolA2, Malonate-semialdehyde dehydrogenase 2 (Q5WH11; physiological direction left-to-right; by sequence model); iolA1, Malonate-semialdehyde dehydrogenase 1 (Q5WKZ1; physiological direction left-to-right; by sequence model)

Literature: PMID:16332250
